Category: Restless Legs Syndrome
Organism: Homo sapiens
Source: DisGeNet, disease

Members (5):
BTBD9, MEIS1, POMC, PTPRD, TF